Organism: Albidiferax ferrireducens (strain ATCC BAA-621 / DSM 15236 / T118) (Rhodoferax ferrireducens)

Sub-pathway: phosphatidylethanolamine from CDP-diacylglycerol
Step 2 of 2: Phosphatidylserine decarboxylase proenzyme, gene psd (Rfer_0607), UniProt Q221E5, EC 4.1.1.65
  a 1,2-diacyl-sn-glycero-3-phospho-L-serine + H(+) = a 1,2-diacyl-sn-glycero-3-phosphoethanolamine + CO2 [RHEA:20828]
  Cofactors: pyruvate
  Location: Cell membrane; Peripheral membrane protein
  Evidence for the pathway: by sequence model

Pathway: phosphatidylethanolamine biosynthesis (phospholipid metabolism) in Albidiferax ferrireducens (strain ATCC BAA-621 / DSM 15236 / T118) (Rhodoferax ferrireducens).
